flagellar P-ring protein FlgI
KEGG ortholog K02394
Symbol: flgI

Pathways:
Flagellar assembly (map02040)

Functional classification:
KEGG Orthology (KO) > Brite Hierarchies > Protein families: signaling and cellular processes > Bacterial motility proteins
Bacterial motility proteins > Flagellar system > Flagellar assembly proteins > M, S, P and L rings

Genes in model organisms:
Escherichia coli K-12 MG1655: flgI
Pseudomonas aeruginosa PAO1: flgI

Cross-references:
COG: COG1706

References:
Jones CJ et al. L-, P-, and M-ring proteins of the flagellar basal body of Salmonella typhimurium: gene sequences and deduced protein sequences. J Bacteriol 171:3890-900 (1989) PMID:2544561
